References for The Divalent Anion:Na+ Symporter (DASS) Family (TC 2.A.47)
============================================================

Bun-Ya, M., K. Shikata, S. Nakade, C. Yompakdee, S. Harashima, and Y. Oshima. (1996). Two new genes, PHO86 and PHO87, involved in inorganic phosphate uptake in Saccharomyces cerevisiae. Curr. Genet. 29: 344-351.
Chen, X.-Z., C. Shayakul, U.V. Berger, W. Tian, and M.A. Hediger. (1998). Characterization of a rat Na+-dicarboxylate cotransporter. J. Biol. Chem. 273: 29072-20981.
Estrella, L.A., S. Krishnamurthy, C.R. Timme, and M. Hampsey. (2008). The Rsp5 E3 ligase mediates turnover of low affinity phosphate transporters in Saccharomyces cerevisiae. J. Biol. Chem. 283: 5327-5334.
Fei, Y.-J., K. Inoue, and V. Ganapathy. (2003). Structural and functional characteristics of two sodium-coupled dicarboxylate transporters (ceNaDC1 and ceNaDC2) from Caenorhabditis elegans and their relevance to life span. J. Biol. Chem. 278: 6136-6144.
Hall, J.A., and Pajor A.M. (2007). Functional reconstitution of SdcS, a Na+-coupled dicarboxylate carrier protein from Staphylococcus aureus. J. Bacteriol. 189: 880-885.
Inoue, K., L. Zhuang, D.M. Maddox, S.B. Smith, and V. Ganapathy. (2002). Structure, function, and expression pattern of a novel sodium-coupled citrate transporter (NaCT) cloned from mammalian brain. J. Biol. Chem. 277: 39469-39476.
Inoue, K., Y.J. Fei, W. Huang, L. Zhuang, Z. Chen, and V. Ganapathy. (2002). Functional identity of Drosophila melanogaster Indy as a cation-independent, electroneutral transporter for tricarboxylic acid-cycle intermediates. Biochem. J. 367: 313-319.
Joshi, A.D. and A.M. Pajor. (2009). Identification of Conformationally Sensitive Amino Acids in the Na+/Dicarboxylate Symporter (SdcS) (dagger). Biochemistry 48: 3017-3024.
Kekuda, R., H.P. Wang, W. Huang, A.M. Pajor, F.H. Leibach, L.D. Devoe, P.D. Prasad, and V. Ganapathy. (1999). Primary structure and functional characteristics of a mammalian sodium-coupled high affinity dicarboxylate transporter. J. Biol. Chem. 274: 3422-3429.
Kim, O.B. and G. Unden. (2006). The L-Tartrate/Succinate antiporter TtdT (YgjE) of L-Tartrate fermentation in Escherichia coli. J. Bacteriol. 189(5): 1597-1603.
Kovermann, P., S. Meyer, S. Hörtensteiner, C. Picco, J. Scholz-Starke, S. Ravera, Y. Lee, and E. Martinoia. (2007). The Arabidopsis vacuolar malate channel is a member of the ALMT family. Plant J. 52: 1169-1180.
Li, H. and A.M. Pajor. (2003). Serines 260 and 288 are involved in sulfate transport by hNaSi-1. J. Biol. Chem. 278: 37204-37212.
Markovich, D., J. Forgo, G. Stange, J. Biber, and H. Murer. (1993). Expression cloning of rat renal Na+/SO42- cotransport. Proc. Natl. Acad. Sci. USA 90: 8073-8077.
Morris, M.E. and H. Murer. (2001). Molecular mechanisms in renal and intestinal sulfate (re)absorption. J. Membrane Biol. 181: 1-9.
Pajor, A.M. (1995). Sequence and functional characterization of a renal sodium/dicarboxylate cotransporter. J. Biol. Chem. 270: 5779-5785.
Pajor, A.M. (1999). Sodium-coupled transporters for Krebs Cycle intermediates. Annu. Rev. Physiol. 61: 663-682.
Pajor, A.M. (2000). Molecular properties of sodium/dicarboxylate cotransporters. J. Membrane. Biol. 175: 1-8.
Pajor, A.M., N. Sun, L. Bai, D. Markovich, and P. Sule. (1997). The substrate recognition domain in the Na+/dicarboxylate and Na+/sulfate cotransporters is located in the carboxy-terminal portion of the protein. Biochim. Biophys. Acta 1370: 98-106.
Pootakham, W., D. Gonzalez-Ballester, and A.R. Grossman. (2010). Identification and regulation of plasma membrane sulfate transporters in chlamydomonas. Plant Physiol. 153: 1653-1668.
Pos, K.M., P. Dimroth, and M. Bott. (1998). The Escherichia coli citrate carrier CitT: a member of a novel eubacterial transporter family related to the 2-oxoglutarate/malate translocator from spinach chloroplasts. J. Bacteriol. 180: 4160-4165.
Rabus, R., D.L. Jack, D.J. Kelly, and M.H. Saier, Jr. (1999). TRAP transporters: an ancient family of periplasmic solute receptor-dependent secondary active transporters. Microbiology 145: 3431-3445.
Saier, M.H., Jr., B.H. Eng, S. Fard, J. Garg, D.A. Haggerty, W.J. Hutchinson, D.L. Jack, E.C. Lai, H.J. Liu, D.P. Nusinew, A.M. Omar, S.S. Pao, I.T. Paulsen, J.A. Quan, M. Sliwinski, T.-T. Tseng, S. Wachi, and G.B. Young. (1999). Phylogenetic characterization of novel transport protein families revealed by genome analyses. Biochim. Biophys. Acta 1422: 1-56.
Steffgen, J., B.C. Burckhardt, C. Langenberg, L. Kühne, G.A. Müller, G. Burckhardt, and N.A. Wolff. (1999). Expression cloning and characterization of a novel sodium-dicarboxylate cotransporter from winter flounder kidney. J. Biol. Chem. 274: 20191-20196.
Strickler, M.A., J.A. Hall, O. Gaiko, and A.M. Pajor. (2009). Functional characterization of a Na+-coupled dicarboxylate transporter from Bacillus licheniformis. Biochim. Biophys. Acta. [Epub: Ahead of Print]
Teramoto, H., T. Shirai, M. Inui, and H. Yukawa. (2008). Identification of a gene encoding a transporter essential for utilization of C4 dicarboxylates in Corynebacterium glutamicum. Appl. Environ. Microbiol. 74: 5290-5296.
Urbany, C. and H.E. Neuhaus. (2008). Citrate uptake into Pectobacterium atrosepticum is critical for bacterial virulence. Mol. Plant Microbe Interact. 21: 547-554.
Wada, M., A. Shimada, and T. Fujita. (2006). Functional characterization of Na+ -coupled citrate transporter NaC2/NaCT expressed in primary cultures of neurons from mouse cerebral cortex. Brain Res 1081: 92-100.
Wang, G., S.P. Kennedy, S. Fasiludeen, C. Rensing, and S. DasSarma. (2004). Arsenic resistance in Halobacterium sp. strain NRC-1 examined by using an improved gene knockout system. J. Bacteriol. 186: 3187-3194.
Weber, A., E. Menzlaff, B. Arbinger, M. Gutensohn, C. Eckerskorn, and U.-I. Flüge. (1995). The 2-oxoglutarate/malate translocator of chlorplast envelope membranes: molecular cloning of a transporter containing a 12-helix motif and expression of the functional protein in yeast cells. Biochemistry 34: 2621-2627.
Yodoya, E., M. Wada, A. Shimada, H. Katsukawa, N. Okada, A. Yamamoto, V. Ganapathy, and T. Fujita. (2006). Functional and molecular identification of sodium-coupled dicarboxylate transporters in rat primary cultured cerebrocortical astrocytes and neurons. J. Neurochem. 97: 162-173.